Formation, Mallory body
Key event 839, AOP-Wiki

Level of organisation: Cellular
Component: process Mallory bodies (MP:0014045), action occurrence
Upstream events: Occurrence, Cytoplasmic vacuolization (hepatocyte); Occurrence, Ballooning degeneration (hepatocyte); Occurrence, Cytoplasmic vacuolization (Bile duct cell); Occurrence, Cytoplasmic vacuolization (kupffer cell)
Downstream events: Formation, Liver fibrosis

Part of:
- Phospholipase A2 (LPLA2) inhibitors leading to hepatotoxicity (AOP 130, as key event)